Equation: streptomycin + ATP = 3''-O-adenylylstreptomycin + diphosphate
Participants:
- streptomycin [streptomycin(3+)]: CHEBI:58007; formula C21H42N7O12, charge 3; SMILES C[NH2+][C@@H]1[C@H](O[C@H]2[C@H](O[C@H]3[C@H](O)[C@@H](O)[C@H](NC(N)=[NH2+])[C@@H](O)[C@@H]3NC(N)=[NH2+])O[C@@H](C)[C@]2(O)C=O)O[C@@H](CO)[C@H](O)[C@H]1O
- ATP [ATP(4−)]: CHEBI:30616; formula C10H12N5O13P3, charge -4; SMILES Nc1ncnc2c1ncn2[C@@H]1O[C@H](COP(=O)([O-])OP(=O)([O-])OP(=O)([O-])[O-])[C@@H](O)[C@H]1O
- 3''-O-adenylylstreptomycin [3''-adenylylstreptomycin(2+)]: CHEBI:58605; formula C31H53N12O18P, charge 2; SMILES C[NH2+][C@@H]1[C@H](O[C@H]2[C@H](O[C@H]3[C@H](O)[C@@H](O)[C@H](NC(N)=[NH2+])[C@@H](O)[C@@H]3NC(N)=[NH2+])O[C@@H](C)[C@]2(O)C=O)O[C@@H](CO)[C@H](O)[C@H]1OP(=O)([O-])OC[C@H]1O[C@@H](n2cnc3c(N)ncnc32)[C@H](O)[C@@H]1O
- diphosphate [diphosphate(3−)]: CHEBI:33019; formula HO7P2, charge -3; SMILES O=P([O-])([O-])OP(=O)([O-])O
Reaction SMILES (left to right): C[NH2+][C@@H]1[C@H](O[C@H]2[C@H](O[C@H]3[C@H](O)[C@@H](O)[C@H](NC(N)=[NH2+])[C@@H](O)[C@@H]3NC(N)=[NH2+])O[C@@H](C)[C@]2(O)C=O)O[C@@H](CO)[C@H](O)[C@H]1O.NC1=NC=NC2=C1N=CN2[C@@H]1O[C@H](COP(=O)([O-])OP(=O)([O-])OP(=O)([O-])[O-])[C@@H](O)[C@H]1O>>C[NH2+][C@@H]1[C@H](O[C@H]2[C@H](O[C@H]3[C@H](O)[C@@H](O)[C@H](NC(N)=[NH2+])[C@@H](O)[C@@H]3NC(N)=[NH2+])O[C@@H](C)[C@]2(O)C=O)O[C@@H](CO)[C@H](O)[C@H]1OP(=O)([O-])OC[C@H]1O[C@@H](N2C=NC3=C2N=CN=C3N)[C@H](O)[C@@H]1O.O=P([O-])([O-])OP(=O)([O-])O
Status: approved, chemically balanced.

Enzymes curated in Swiss-Prot (5 proteins, 5 organisms):
- Shigella flexneri: aadA (P0AG06; experimental; PMID:3517903)
- Agrobacterium tumefaciens: (P14511; curator inference; PMID:2998941)
- Escherichia coli: aadA (P0AG05; curator inference; PMID:2986186, PMID:2997737)
- Klebsiella pneumoniae: aadA (P08881; by similarity)
- Salmonella typhimurium (strain LT2 / SGSC1412 / ATCC 700720): aadA (Q8ZPX9; curator inference; PMID:29871922)

Literature: PMID:4887506

Enzyme classification: EC 2.7.7.47, streptomycin 3''-adenylyltransferase
Gene Ontology function: GO:0009012 aminoglycoside 3''-adenylyltransferase activity
Cross-references: KEGG R02226; MetaCyc STREPTOMYCIN-3-ADENYLYLTRANSFERASE-RXN
Rhea entry RHEA:20245.
